Swap70: innate immunity interactions
Curated in InnateDB. Organism: Mus musculus.

Irf4 interacts with Swap70 (physical association). anti bait coimmunoprecipitation, B cell, PMID 22370718